A compound

[Properties]
* Formula: C6H8O6
* Exact mass: 176.0321
* Mol weight: 176.12

[Reactions]
* Ascorbate <=> this compound (R00647, EC 1.1.3.8)
* L-Gulono-1,4-lactone + Oxygen <=> this compound + Hydrogen peroxide (R03184, EC 1.1.3.8)

[Pathways]
* Ascorbate and aldarate metabolism (map00053)
* Metabolic pathways (map01100)

The compound described above: L-xylo-Hexulonolactone
KEGG compound C03289
Also called: L-xylo-Hex-2-ulono-1,4-lactone

[Cross-references]
* PubChem: 6146
* ChEBI: 73681
* J-GLOBAL: J2.741.521K
